Organism: Homo sapiens
Category: Metabolite Pathway / Drug Action

Summary
Alvimopan is prescribed to treat patient opioid-induced constipation, a common side effect of opioid therapy. This side effect results in delayed discharge for hospitalized patients following surgery. Alvimopan helps to increase gastrointestinal recovery following surgery for a shorter hospital stay. Opioids bind opioid receptors in the gut causing inhibition of gut motility which results in constipation. Alvimopan is a peripherally acting mu-opioid antagonist. The drug acts in the gastrointestinal tract by competing to bind the mu-opioid receptor. Alvimopan differs from other peripherally acting mu-receptor antagonists such as, methylnaltrexone, by the presence of a quaternary amine.

Steps
1. Transport: Potassium [Cytoplasm] => Potassium [Extracellular Space]; transporter: Nicotinic Acetylcholine Receptor (CHRNB2, CHRNA4), Voltage Gated Potassium Channel (KCND2, KCNIP2)
2. Transport: Sodium [Extracellular Space] => Sodium [Cytoplasm]; transporter: Sodium channel (SCN10A, SCN1B), Nicotinic Acetylcholine Receptor (CHRNB2, CHRNA4)
3. Transport: Calcium [Extracellular Space] => Calcium [Cytoplasm]; transporter: L type Calcium channel (CACNA2D2, CACNB1, CACNA1A), Nicotinic Acetylcholine Receptor (CHRNB2, CHRNA4), Glutamate receptor ionotropic (GRIN3A, GRIN2A, GRIN1)
4. Transport: Norepinephrine => Norepinephrine [Extracellular Space]
5. Transport: Sodium [Extracellular Space] + Norepinephrine [Extracellular Space] => Norepinephrine + Sodium; transporter: Sodium-dependent noradrenaline transporter (SLC6A2)
6. Transport: Serotonin => Serotonin [Extracellular Space]
7. Transport: Sodium [Extracellular Space] + Serotonin [Extracellular Space] => Serotonin + Sodium; transporter: Sodium-dependent serotonin transporter (SLC6A4)
8. Transport: Sodium [Extracellular Space] + Dopamine [Extracellular Space] => Dopamine + Sodium; transporter: Sodium-dependent dopamine transporter (SLC6A3)
9. Transport: Dopamine => Dopamine [Extracellular Space]
10. Adenosine triphosphate [Neuron, Cytoplasm] + Water [Neuron, Cytoplasm] + 3 Sodium [Neuron, Cytoplasm] + 2 Potassium [Neuron, Extracellular Space] => Adenosine diphosphate [Neuron, Cytoplasm] + Phosphate [Neuron, Cytoplasm] + 3 Sodium [Neuron, Extracellular Space] + 2 Potassium [Neuron, Cytoplasm]; catalysed by Sodium/potassium ATPase (ATP1A3, ATP1A2, FXYD2, ATP1B3, ATP1A4, ATP1B2, ATP1B1, ATP1A1) in Cell Membrane; EC 3.6.3.9
11. Pro-opiomelanocortin (POMC) => Beta-endorphin (POMC); catalysed by Neuroendocrine convertase 2 (PCSK2); EC 3.4.21.94
12. Transport: Beta-endorphin (POMC) => Beta-endorphin (POMC) [Extracellular Space]

Regulation
Activation (+): Norepinephrine activation of Alpha-1A adrenergic receptor; Alpha-1A adrenergic receptor (ADRA1A) [Cell Membrane]; Norepinephrine [Extracellular Space]
Activation (+): Dopamine activation of dopamine receptor; Dopamine [Extracellular Space]; D(1A) dopamine receptor (DRD1) [Cell Membrane]
Inhibition (-): Alvimopan; Mu-type opioid receptor (OPRM1); Alvimopan inhibition of Mu-type opioid receptor
Activation (+): Beta-Endorphin activation of Mu-Type Receptor; Beta-endorphin (POMC) [Extracellular Space]; Mu-type opioid receptor (OPRM1) [Cell Membrane]
Activation (+): Serotonin activate of 5-hydroxytryptamine receptor 1A; 5-hydroxytryptamine receptor 1A (HTR1A) [Cell Membrane]; Serotonin [Extracellular Space]

Linked pathways
Alvimopan inhibition of Mu-type opioid receptor; Beta-Endorphin activation of Mu-Type Receptor; Serotonin activate of 5-hydroxytryptamine receptor 1A; Norepinephrine activation of Alpha-1A adrenergic receptor; Dopamine activation of dopamine receptor

Proteins
Sodium/potassium-transporting ATPase subunit alpha-3 (ATP1A3, P13637); Alpha-1A adrenergic receptor (ADRA1A, P35348); Glutamate [NMDA] receptor subunit 3A (GRIN3A, Q8TCU5); Sodium channel subunit beta-1 (SCN1B, Q07699); ATPase, (Na+)/K+ transporting, beta 4 polypeptide (B7ZKV8); Beta-endorphin (POMC, P01203); Sodium channel protein type 10 subunit alpha (SCN10A, Q9Y5Y9); Sodium/potassium-transporting ATPase subunit gamma (FXYD2, P54710); Sodium/potassium-transporting ATPase subunit beta-3 (ATP1B3, P54709); Sodium-dependent noradrenaline transporter (SLC6A2, P23975); Neuroendocrine convertase 2 (PCSK2, P16519); Neuronal acetylcholine receptor subunit alpha-4 (CHRNA4, P43681); Pro-opiomelanocortin (POMC, P01189); D(1A) dopamine receptor (DRD1, P21728); Neuronal acetylcholine receptor subunit beta-2 (CHRNB2, P17787); Sodium-dependent serotonin transporter (SLC6A4, P31645); Sodium/potassium-transporting ATPase subunit beta-1 (ATP1B1, P05026); Sodium/potassium-transporting ATPase subunit beta-2 (ATP1B2, P14415); Sodium/potassium-transporting ATPase subunit alpha-4 (ATP1A4, Q13733); Sodium/potassium-transporting ATPase subunit alpha-1 (ATP1A1, P05023); Voltage-dependent calcium channel subunit alpha-2/delta-2 (CACNA2D2, Q9NY47); Sodium-dependent dopamine transporter (SLC6A3, Q01959); Voltage-dependent P/Q-type calcium channel subunit alpha-1A (CACNA1A, O00555); Mu-type opioid receptor (OPRM1, P35372); Glutamate [NMDA] receptor subunit zeta-1 (GRIN1, Q05586); 5-hydroxytryptamine receptor 1A (HTR1A, P08908); Voltage-dependent L-type calcium channel subunit beta-1 (CACNB1, Q02641); Kv channel-interacting protein 2 (KCNIP2, Q9NS61); Glutamate [NMDA] receptor subunit epsilon-1 (GRIN2A, Q12879); Potassium voltage-gated channel subfamily D member 2 (KCND2, Q9NZV8); Sodium/potassium-transporting ATPase subunit alpha-2 (ATP1A2, P50993)

Metabolites
Adenosine diphosphate; Adenosine triphosphate; Alvimopan; Calcium; Dopamine; Norepinephrine; Phosphate; Potassium; Serotonin; Sodium; Water

References
PMID 22643504, PMID 28176913, PMID 7905839, PMID 7957926, PMID 7891175, PMID 11176968, PMID 10049321, PMID 8898206, PMID 1385409, PMID 1309651, PMID 7916667, PMID 9880589, PMID 10766861, PMID 10762351, PMID 9839820, PMID 16641997

Pathway: Alvimopan Action Pathway (SMP0000685, PW000662)